Organism: Homo sapiens
Source: miRTarBase
Content: experimentally tested microRNA to target interactions; genes are those of the organism named

Weak evidence from HITS-CLIP, PMID 19536157 (35):
LURAP1, ASIC4, ZNF619, DAO, TMEM151A, DDX42, DKK3, MRPS15, ACVRL1, CMKLR1, UTP4, MED8, MAPK8IP3, MEF2D, ZBTB8B, B4GALNT3, KANSL1, KCNJ9, GDF6, LY6G6F, GPR137C, RPS9, DHODH, FSTL3, TRAF2,
NUP42, NUDT16, ZNF385D, PDE1B, ZSWIM9, MAP3K2, RNF146, NPTX2, LRSAM1, LY6G6D

Weak evidence from HITS-CLIP, PMID 23313552 (1):
SLC43A3

Weak evidence from HITS-CLIP, PMID 23824327 (102):
- A1CF (APOBEC1 complementation factor)
- ABCA12 (ATP binding cassette subfamily A member 12)
- ABHD15 (abhydrolase domain containing 15)
- ADCYAP1R1 (ADCYAP receptor type I)
- ADPRH (ADP-ribosylarginine hydrolase)
- AMOTL2 (angiomotin like 2)
- ANKRD52 (ankyrin repeat domain 52)
- ARHGAP6 (Rho GTPase activating protein 6)
- ATXN7L3 (ataxin 7 like 3)
- BBS9 (Bardet-Biedl syndrome 9)
- BLOC1S5 (biogenesis of lysosomal organelles complex 1 subunit 5)
- BRIX1 (biogenesis of ribosomes BRX1)
- C15orf61 (chromosome 15 open reading frame 61)
- CAMK2G (calcium/calmodulin dependent protein kinase II gamma)
- CCDC93 (CCC complex scaffolding subunit CCDC93)
- CD68 (CD68 molecule)
- CERS6 (ceramide synthase 6)
- CGGBP1 (CGG triplet repeat binding protein 1)
- CSNK2A1 (casein kinase 2 alpha 1)
- CXXC5 (CXXC finger protein 5)
- CYP2B6 (cytochrome P450 family 2 subfamily B member 6)
- DNAJB5 (DnaJ heat shock protein family (Hsp40) member B5)
- DPF2 (double PHD fingers 2)
- DPF3 (double PHD fingers 3)
- DUSP10 (dual specificity phosphatase 10)
- DUSP4 (dual specificity phosphatase 4)
- EEIG2 (EEIG family member 2)
- ELAVL3 (ELAV like RNA binding protein 3)
- ELP2 (elongator acetyltransferase complex subunit 2)
- EPHX2 (epoxide hydrolase 2)
- EVC2 (EvC ciliary complex subunit 2)
- FAM221B (family with sequence similarity 221 member B)
- FAM43B (family with sequence similarity 43 member B)
- FEM1B (fem-1 homolog B)
- FOXK2 (forkhead box K2)
- FPR2 (formyl peptide receptor 2)
- G3BP2 (G3BP stress granule assembly factor 2)
- GK5 (glycerol kinase 5)
- GLP1R (glucagon like peptide 1 receptor)
- GPR107 (G protein-coupled receptor 107)
- IL2RA (interleukin 2 receptor subunit alpha)
- ITIH5 (inter-alpha-trypsin inhibitor heavy chain 5)
- KCNJ6 (potassium inwardly rectifying channel subfamily J member 6)
- KLK2 (kallikrein related peptidase 2)
- KNTC1 (kinetochore associated 1)
- LCOR (ligand dependent nuclear receptor corepressor)
- LEMD2 (LEM domain nuclear envelope protein 2)
- LIPC (lipase C, hepatic type)
- LRIG1 (leucine rich repeats and immunoglobulin like domains 1)
- LRRC47 (leucine rich repeat containing 47)
- MDFI (MyoD family inhibitor)
- MEAF6 (MYST/Esa1 associated factor 6)
- MYO1F (myosin IF)
- MYO5A (myosin VA)
- MYOCD (myocardin)
- NOL9 (nucleolar protein 9)
- NOTCH1 (notch receptor 1)
- NUMBL (NUMB like endocytic adaptor protein)
- PADI2 (peptidyl arginine deiminase 2)
- PHF3 (PHD finger protein 3)
- PLCXD3 (phosphatidylinositol specific phospholipase C X domain containing 3)
- PNRC1 (proline rich nuclear receptor coactivator 1)
- POP4 (POP4 ribonuclease P/MRP subunit)
- POU2F1 (POU class 2 homeobox 1)
- RBM27 (RNA binding motif protein 27)
- RBM33 (RNA binding motif protein 33)
- RNF122 (ring finger protein 122)
- RNF128 (ring finger protein 128)
- SEMA3G (semaphorin 3G)
- SERPINA4 (serpin family A member 4)
- SHOX2 (SHOX homeobox 2)
- SLC6A4 (solute carrier family 6 member 4)
- SMIM18 (small integral membrane protein 18)
- SNX9 (sorting nexin 9)
- SPOP (speckle type BTB/POZ protein)
- SRD5A1 (steroid 5 alpha-reductase 1)
- SRM (spermidine synthase)
- TBC1D13 (TBC1 domain family member 13)
- TDRD6 (tudor domain containing 6)
- TECPR2 (tectonin beta-propeller repeat containing 2)
- TERF2 (telomeric repeat binding factor 2)
- TM4SF20 (transmembrane 4 L six family member 20)
- TMEM170B (transmembrane protein 170B)
- TMEM198 (transmembrane protein 198)
- TMEM239 (transmembrane protein 239)
- TMLHE (trimethyllysine hydroxylase, epsilon)
- TMOD3 (tropomodulin 3)
- TMTC1 (transmembrane O-mannosyltransferase targeting cadherins 1)
- TNS3 (tensin 3)
- TRIM66 (tripartite motif containing 66)
- TSKU (tsukushi, small leucine rich proteoglycan)
- UBE2J1 (ubiquitin conjugating enzyme E2 J1)
- UBXN11 (UBX domain protein 11)
- UGT2B28 (UDP glucuronosyltransferase family 2 member B28)
- USP49 (ubiquitin specific peptidase 49)
- VASH1 (vasohibin 1)
- VPS13D (vacuolar protein sorting 13 homolog D)
- WASF3 (WASP family member 3)
- ZBTB16 (zinc finger and BTB domain containing 16)
- ZFX (zinc finger protein X-linked)
- ZNF48 (zinc finger protein 48)
- ZNF705A (zinc finger protein 705A)

Weak evidence from HITS-CLIP, PMID 24906430 (1):
- ANKLE1 (ankyrin repeat and LEM domain containing 1)

Weak evidence from PAR-CLIP, HITS-CLIP, PMID 21572407 (1):
- LONRF3 (LON peptidase N-terminal domain and ring finger 3)

Weak evidence from PAR-CLIP, PMID 20371350 (3):
ARF1 RUNDC3B FAM204A

Weak evidence from PAR-CLIP, PMID 21572407 (1):
CDKN1A

Weak evidence from PAR-CLIP, PMID 22012620 (8):
TBL1XR1, C10orf105, NEURL1, ADRB1, ZYG11B, GPD1, CDKN1B, SKIDA1

Weak evidence from PAR-CLIP, PMID 22291592 (1):
UNC5C

Weak evidence from PAR-CLIP, PMID 23446348 (4):
EID2B, LY6K, IFTAP, VAV3

Weak evidence from PAR-CLIP, PMID 23592263 (4):
- FEM1A (fem-1 homolog A)
- SERPINH1 (serpin family H member 1)
- ETF1 (eukaryotic translation termination factor 1)
- SORCS2 (sortilin related VPS10 domain containing receptor 2)

Weak evidence from PAR-CLIP, PMID 26701625 (2):
- ICOSLG (inducible T cell costimulator ligand)
- EMC10 (ER membrane protein complex subunit 10)

Weak evidence from PAR-CLIP, PMID 27292025 (4):
LINC03040, NR3C1, VWCE, ZNF648

microRNA: hsa-miR-5088-3p
